Data on one enzyme class from the literature (BRENDA)
Reaction: (3S)-2,3-epoxy-2,3-dihydrosqualene = camelliol C
Natural substrates and products in Arabidopsis thaliana: (3S)-2,3-epoxy-2,3-dihydrosqualene -> camelliol C [Kolesnikova 2007]
Substrates and products in Arabidopsis thaliana: (3S)-2,3-epoxy-2,3-dihydrosqualene -> camelliol C (the product is 97% camelliol, 2% achilleol A and 0.2% beta-amyrin) [Kolesnikova 2007]
Cloning in Arabidopsis thaliana: expression in Saccharomyces cerevisiae [Kolesnikova 2007]

Enzyme: EC 5.4.99.38: camelliol C synthase.
Class: Isomerases > Intramolecular transferases > Transferring other groups
Synonyms: At1g78955, CAMS1, LUP3
Protein in Arabidopsis thaliana: CAMS1 (P0C8Y0) [Kolesnikova 2007]
Names used in Arabidopsis thaliana: At1g78955 [Kolesnikova 2007]; CAMS1 [Kolesnikova 2007]; LUP3 [Kolesnikova 2007]

References:
[Kolesnikova 2007] Kolesnikova, M.D.; Wilson, W.K.; Lynch, D.A.; Obermeyer, A.C.; Matsuda, S.P. Arabidopsis camelliol C synthase evolved from enzymes that make pentacycles (2007), Org. Lett., 9, 5223-5226.